Reaction catalysed:
- shikimate + NADP(+) = 3-dehydroshikimate + NADPH + H(+)
Rhea reactions: shikimate + NADP(+) = 3-dehydroshikimate + NADPH + H(+) (RHEA:17737)
Cofactors recorded on its proteins: Zn(2+) (61)
Pathways recorded on its proteins:
- Metabolic intermediate biosynthesis; chorismate biosynthesis; chorismate from D-erythrose 4-phosphate and phosphoenolpyruvate (784)

Swiss-Prot proteins (537 in 534 organisms):
- Acidiphilium cryptum (strain JF-5): aroE (A5G270)
- Acidovorax ebreus (strain TPSY) (Diaphorobacter sp. (strain TPSY)): aroE (B9MFP8)
- Acidovorax sp. (strain JS42): aroE (A1WBZ2)
- Acinetobacter baumannii (strain AB0057): aroE (B7IA68)
- Acinetobacter baumannii (strain AB307-0294): aroE (B7GVX2)
- Acinetobacter baumannii (strain ACICU): aroE (B2HZQ2)
- Acinetobacter baumannii (strain ATCC 17978 / DSM 105126 / CIP 53.77 / LMG 1025 / NCDC KC755 / 5377): aroE (A3M9B2)
- Acinetobacter baumannii (strain AYE): aroE (B0V707)
- Acinetobacter baumannii (strain SDF): aroE (B0VQB5)
- Acinetobacter baylyi (strain ATCC 33305 / BD413 / ADP1): aroE (Q6FEZ7)
- Actinobacillus pleuropneumoniae serotype 3 (strain JL03): aroE (B0BQ79)
- Actinobacillus pleuropneumoniae serotype 5b (strain L20): aroE (A3N1E3)
- Actinobacillus pleuropneumoniae serotype 7 (strain AP76): aroE (B3GY26)
- Actinobacillus succinogenes (strain ATCC 55618 / DSM 22257 / CCUG 43843 / 130Z): aroE (A6VL68)
- Aeromonas hydrophila subsp. hydrophila (strain ATCC 7966 / DSM 30187 / BCRC 13018 / CCUG 14551 / JCM 1027 / KCTC 2358 / NCIMB 9240 / NCTC 8049): aroE (A0KEX8)
- Aeromonas salmonicida (strain A449): aroE (A4ST49)
- Aeropyrum pernix (strain ATCC 700893 / DSM 11879 / JCM 9820 / NBRC 100138 / K1): aroE (Q9YEK4)
- Afipia carboxidovorans (strain ATCC 49405 / DSM 1227 / KCTC 32145 / OM5) (Oligotropha carboxidovorans): aroE (B6JIM2)
- Agrobacterium fabrum (strain C58 / ATCC 33970) (Agrobacterium tumefaciens (strain C58)): aroE (Q8UJC5)
- Ajellomyces capsulatus (strain G186AR / H82 / ATCC MYA-2454 / RMSCC 2432) (Darling's disease fungus) (Histoplasma capsulatum): HCBG_03893 (C0NL63)
- Ajellomyces capsulatus (strain H143) (Darling's disease fungus) (Histoplasma capsulatum): HCDG_03716 (C6HCG7)
- Ajellomyces dermatitidis (strain ER-3 / ATCC MYA-2586) (Blastomyces dermatitidis): BDCG_01028 (C5G8R4)
- Alcanivorax borkumensis (strain ATCC 700651 / DSM 11573 / NCIMB 13689 / SK2): aroE (Q0VTD6)
- Aliivibrio fischeri (strain ATCC 700601 / ES114) (Vibrio fischeri): aroE (Q5E1R6)
- Aliivibrio fischeri (strain MJ11) (Vibrio fischeri): aroE (B5FCV8)
- Aliivibrio salmonicida (strain LFI1238) (Vibrio salmonicida (strain LFI1238)): aroE (B6EP29)
- Alkalilimnicola ehrlichii (strain ATCC BAA-1101 / DSM 17681 / MLHE-1): aroE (Q0A4S2)
- Alkaliphilus metalliredigens (strain QYMF): aroE (A6TM69)
- Alkaliphilus oremlandii (strain OhILAs) (Clostridium oremlandii (strain OhILAs)): aroE (A8MEE1)
- Alteromonas mediterranea (strain DSM 17117 / CIP 110805 / LMG 28347 / Deep ecotype): aroE (B4S253)
- Anaeromyxobacter dehalogenans (strain 2CP-C): aroE (Q2IMC7)
- Anaeromyxobacter dehalogenans (strain ATCC BAA-258 / DSM 21875 / 2CP-1): aroE (B8J8W8)
- Anaeromyxobacter sp. (strain Fw109-5): aroE (A7H6S7)
- Anaeromyxobacter sp. (strain K): aroE (B4ULJ2)
- Aquifex aeolicus (strain VF5): aroE (O67049)
- Arabidopsis thaliana (Mouse-ear cress): EMB3004 (Q9SQT8)
- Archaeoglobus fulgidus (strain ATCC 49558 / DSM 4304 / JCM 9628 / NBRC 100126 / VC-16): aroE (O27957)
- Aromatoleum aromaticum (strain DSM 19018 / LMG 30748 / EbN1) (Azoarcus sp. (strain EbN1)): aroE (Q5P6J9)
- Arthrobacter sp. (strain FB24): aroE (A0K2D5)
- Arthroderma otae (strain ATCC MYA-4605 / CBS 113480) (Microsporum canis): MCYG_04845 (C5FQ73)
- Aspergillus clavatus (strain ATCC 1007 / CBS 513.65 / DSM 816 / NCTC 3887 / NRRL 1 / QM 1276 / 107): aroM (A1CP85)
- Aspergillus fischeri (strain ATCC 1020 / DSM 3700 / CBS 544.65 / FGSC A1164 / JCM 1740 / NRRL 181 / WB 181) (Neosartorya fischeri): aroM (A1D244)
- Aspergillus flavus (strain ATCC 200026 / FGSC A1120 / IAM 13836 / NRRL 3357 / JCM 12722 / SRRC 167): aroM (B8N4Q9)
- Aspergillus fumigatus (strain ATCC MYA-4609 / CBS 101355 / FGSC A1100 / Af293) (Neosartorya fumigata): aroM (Q4WS76)
- Aspergillus fumigatus (strain CBS 144.89 / FGSC A1163 / CEA10) (Neosartorya fumigata): aroM (B0XRM8)
- Aspergillus nidulans (strain FGSC A4 / ATCC 38163 / CBS 112.46 / NRRL 194 / M139) (Emericella nidulans): aromA (P07547)
- Aspergillus oryzae (strain ATCC 42149 / RIB 40) (Yellow koji mold): aroM (Q2UCP6)
- Aspergillus terreus (strain NIH 2624 / FGSC A1156): aroM (Q0D0F3)
- Azoarcus olearius: aroE (A1K3B9)
- Azorhizobium caulinodans (strain ATCC 43989 / DSM 5975 / JCM 20966 / LMG 6465 / NBRC 14845 / NCIMB 13405 / ORS 571): aroE (A8IFY6)
- Bacillus anthracis (strain CDC 684 / NRRL 3495): aroE (C3L5T8)
- Bacillus cereus (strain 03BB102): aroE (C1ESM8)
- Bacillus cereus (strain AH187): aroE (B7HPN3)
- Bacillus cereus (strain AH820): aroE (B7JNW6)
- Bacillus cereus (strain ATCC 10987 / NRS 248): aroE (Q730K1)
- Bacillus cereus (strain ATCC 14579 / DSM 31 / CCUG 7414 / JCM 2152 / NBRC 15305 / NCIMB 9373 / NCTC 2599 / NRRL B-3711): aroE (Q818D0)
- Bacillus cereus (strain B4264): aroE (B7HCW1)
- Bacillus cereus (strain G9842): aroE (B7IYI7)
- Bacillus cereus (strain Q1): aroE (B9IYA1)
- Bacillus cereus (strain ZK / E33L): aroE (Q634K8)
- Bacillus cytotoxicus (strain DSM 22905 / CIP 110041 / 391-98 / NVH 391-98): aroE (A7GT28)
- Bacillus licheniformis (strain ATCC 14580 / DSM 13 / JCM 2505 / CCUG 7422 / NBRC 12200 / NCIMB 9375 / NCTC 10341 / NRRL NRS-1264 / Gibson 46): aroE (Q65H34)
- Bacillus mycoides (strain KBAB4) (Bacillus weihenstephanensis): aroE (A9VHW1)
- Bacillus subtilis (strain 168): aroE (P54374)
- Bacillus thuringiensis (strain Al Hakam): aroE (A0RIV1)
- Bacillus thuringiensis subsp. konkukian (strain 97-27): aroE (Q6HDI8)
- Bartonella bacilliformis (strain ATCC 35685 / KC583 / Herrer 020/F12,63): aroE (A1UQU2)
- Bartonella henselae (strain ATCC 49882 / DSM 28221 / CCUG 30454 / Houston 1) (Rochalimaea henselae): aroE (Q6G5A9)
- Bartonella quintana (strain Toulouse) (Rochalimaea quintana): aroE (Q6G1B5)
- Bartonella tribocorum (strain DSM 28219 / CCUG 45778 / CIP 105476 / IBS 506): aroE (A9IKY5)
- Blastomyces gilchristii (strain SLH14081) (Blastomyces dermatitidis): BDBG_02999 (C5JKE6)
- Blochmanniella floridana: aroE (Q7VQB8)
- Blochmanniella pennsylvanica (strain BPEN): aroE (Q493H9)
- Bordetella avium (strain 197N): aroE (Q2KUU3)
- Bordetella bronchiseptica (strain ATCC BAA-588 / NCTC 13252 / RB50) (Alcaligenes bronchisepticus): aroE (Q7WF83)
- Bordetella parapertussis (strain 12822 / ATCC BAA-587 / NCTC 13253): aroE (Q7W3V3)
- Bordetella pertussis (strain Tohama I / ATCC BAA-589 / NCTC 13251): aroE (Q7VUS1)
- Bordetella petrii (strain ATCC BAA-461 / DSM 12804 / CCUG 43448 / CIP 107267 / Se-1111R): aroE (A9I1U7)
- Brevibacillus brevis (strain 47 / JCM 6285 / NBRC 100599): aroE (C0ZB07)
- Brucella abortus (strain 2308): aroE (Q2YR04)
- Brucella abortus (strain S19): aroE (B2S968)
- Brucella abortus biovar 1 (strain 9-941): aroE (Q57AI9)
- Brucella canis (strain ATCC 23365 / NCTC 10854 / RM-666): aroE (A9M9Q4)
- Brucella melitensis biotype 1 (strain ATCC 23456 / CCUG 17765 / NCTC 10094 / 16M): aroE (Q8YE20)
- Brucella melitensis biotype 2 (strain ATCC 23457): aroE (C0RFV7)
- Brucella ovis (strain ATCC 25840 / 63/290 / NCTC 10512): aroE (A5VT27)
- Brucella suis (strain ATCC 23445 / NCTC 10510): aroE (B0CJG9)
- Brucella suis biovar 1 (strain 1330): aroE (Q8FY21)
- Buchnera aphidicola subsp. Acyrthosiphon pisum (strain 5A): aroE (B8D9R6)
- Buchnera aphidicola subsp. Acyrthosiphon pisum (strain APS) (Acyrthosiphon pisum symbiotic bacterium): aroE (Q44607)
- Buchnera aphidicola subsp. Acyrthosiphon pisum (strain Tuc7): aroE (B8D818)
- Buchnera aphidicola subsp. Baizongia pistaciae (strain Bp): aroE (P59414)
- Buchnera aphidicola subsp. Cinara cedri (strain Cc): aroE (Q057D3)
- Buchnera aphidicola subsp. Schizaphis graminum (strain Sg): aroE (P46240)
- Caldanaerobacter subterraneus subsp. tengcongensis (strain DSM 15242 / JCM 11007 / NBRC 100824 / MB4) (Thermoanaerobacter tengcongensis): aroE (Q8RAG2)
- Caldicellulosiruptor bescii (strain ATCC BAA-1888 / DSM 6725 / KCTC 15123 / Z-1320) (Anaerocellum thermophilum): aroE (B9MKW9)
- Caldicellulosiruptor saccharolyticus (strain ATCC 43494 / DSM 8903 / Tp8T 6331): aroE (A4XID4)
- Caldivirga maquilingensis (strain ATCC 700844 / DSM 13496 / JCM 10307 / IC-167): aroE (A8MCY4)
- Candida albicans (strain SC5314 / ATCC MYA-2876) (Yeast): ARO1 (Q5AME2)
- Candida dubliniensis (strain CD36 / ATCC MYA-646 / CBS 7987 / NCPF 3949 / NRRL Y-17841) (Yeast): ARO1 (B9WFG1)
- Candida glabrata (strain ATCC 2001 / BCRC 20586 / JCM 3761 / NBRC 0622 / NRRL Y-65 / CBS 138) (Yeast) (Nakaseomyces glabratus): ARO1 (Q6FIV4)
- Candida tropicalis (strain ATCC MYA-3404 / T1) (Yeast): ARO1 (C5M1X2)
- Carboxydothermus hydrogenoformans (strain ATCC BAA-161 / DSM 6008 / Z-2901): aroE (Q3AEF5)
- Caulobacter vibrioides (strain ATCC 19089 / CIP 103742 / CB 15) (Caulobacter crescentus): aroE (Q9AC57)
- Caulobacter vibrioides (strain NA1000 / CB15N) (Caulobacter crescentus): aroE (B8GWW0)
- Cellvibrio japonicus (strain Ueda107) (Pseudomonas fluorescens subsp. cellulosa): aroE (B3PGZ3)
- Cereibacter sphaeroides (strain ATCC 17023 / DSM 158 / JCM 6121 / CCUG 31486 / LMG 2827 / NBRC 12203 / NCIMB 8253 / ATH 2.4.1.) (Rhodobacter sphaeroides): aroE (Q3IYG9)
- Cereibacter sphaeroides (strain ATCC 17025 / ATH 2.4.3) (Rhodobacter sphaeroides): aroE (A4WVZ4)
- Cereibacter sphaeroides (strain ATCC 17029 / ATH 2.4.9) (Rhodobacter sphaeroides): aroE (A3PNT1)
- Cereibacter sphaeroides (strain KD131 / KCTC 12085) (Rhodobacter sphaeroides): aroE (B9KPV7)
- Chelativorans sp. (strain BNC1): aroE (Q11CM4)
- Chlamydia muridarum (strain MoPn / Nigg): aroE (P56961)
- Chlamydia pneumoniae (Chlamydophila pneumoniae): aroE (Q9Z6M4)
- Chlamydia trachomatis serovar D (strain ATCC VR-885 / DSM 19411 / UW-3/Cx): aroE (O84375)
- Chlorobaculum tepidum (strain ATCC 49652 / DSM 12025 / NBRC 103806 / TLS) (Chlorobium tepidum): aroE (Q8KBH8)
- Chlorobium chlorochromatii (strain CaD3): aroE (Q3AQX0)
- Chlorobium limicola (strain DSM 245 / NBRC 103803 / 6330): aroE (B3EEM6)
- Chlorobium phaeobacteroides (strain BS1): aroE (B3ELA4)
- Chlorobium phaeobacteroides (strain DSM 266 / SMG 266 / 2430): aroE (A1BED6)
- Chlorobium phaeovibrioides (strain DSM 265 / 1930) (Prosthecochloris vibrioformis (strain DSM 265)): aroE (A4SDK2)
- Chromobacterium violaceum (strain ATCC 12472 / DSM 30191 / JCM 1249 / CCUG 213 / NBRC 12614 / NCIMB 9131 / NCTC 9757 / MK): aroE (Q7NS40)
- Chromohalobacter israelensis (strain ATCC BAA-138 / DSM 3043 / CIP 106854 / NCIMB 13768 / 1H11) (Chromohalobacter salexigens): aroE (Q1QTK0)
- Citrifermentans bemidjiense (strain ATCC BAA-1014 / DSM 16622 / JCM 12645 / Bem) (Geobacter bemidjiensis): aroE (B5EH68)
- Citrobacter koseri (strain ATCC BAA-895 / CDC 4225-83 / SGSC4696): aroE (A8AQH6)
- Clavispora lusitaniae (strain ATCC 42720) (Yeast) (Candida lusitaniae): ARO1 (C4Y9D5)
- Clostridium beijerinckii (strain ATCC 51743 / NCIMB 8052) (Clostridium acetobutylicum): aroE (A6M251)
- Clostridium botulinum (strain 657 / Type Ba4): aroE (C3L127)
- Clostridium botulinum (strain ATCC 19397 / Type A): aroE (A7FWA9)
- Clostridium botulinum (strain Hall / ATCC 3502 / NCTC 13319 / Type A): aroE (A5I4X1)
- Clostridium botulinum (strain Kyoto / Type A2): aroE (C1FSW2)
- Clostridium botulinum (strain Langeland / NCTC 10281 / Type F): aroE (A7GGC7)
- Clostridium botulinum (strain Loch Maree / Type A3): aroE (B1KX91)
- Clostridium perfringens (strain 13 / Type A): aroE (Q8XMI8)
- Clostridium perfringens (strain ATCC 13124 / DSM 756 / JCM 1290 / NCIMB 6125 / NCTC 8237 / Type A): aroE (Q0TT95)
- Clostridium perfringens (strain SM101 / Type A): aroE (Q0SV31)
- Coccidioides posadasii (strain C735) (Valley fever fungus): CPC735_008210 (C5PA86)
- Colwellia psychrerythraea (strain 34H / ATCC BAA-681) (Vibrio psychroerythus): aroE (Q48AV5)
- Coprinopsis cinerea (strain Okayama-7 / 130 / ATCC MYA-4618 / FGSC 9003) (Inky cap fungus) (Hormographiella aspergillata): CC1G_09809 (A8NMB4)
- Coxiella burnetii (strain CbuG_Q212) (Coxiella burnetii (strain Q212)): aroE (B6J3J2)
- Coxiella burnetii (strain CbuK_Q154) (Coxiella burnetii (strain Q154)): aroE (B6J4B0)
- Coxiella burnetii (strain Dugway 5J108-111): aroE (A9KBC1)
- Coxiella burnetii (strain RSA 331 / Henzerling II): aroE (A9NBH0)
- Coxiella burnetii (strain RSA 493 / Nine Mile phase I): aroE (Q83FD0)
- Crocosphaera subtropica (strain ATCC 51142 / BH68) (Cyanothece sp. (strain ATCC 51142)): aroE (B1WUG7)
- Cronobacter sakazakii (strain ATCC BAA-894) (Enterobacter sakazakii): aroE (A7MPE1)
- Cryptococcus deneoformans (strain B-3501A) (Cryptococcus neoformans var. neoformans serotype D): CNBB3730 (P0CM23)
- Cryptococcus deneoformans (strain JEC21 / ATCC MYA-565) (Cryptococcus neoformans var. neoformans serotype D): CNB01990 (P0CM22)
- Cupriavidus necator (strain ATCC 17699 / DSM 428 / KCTC 22496 / NCIMB 10442 / H16 / Stanier 337) (Ralstonia eutropha): aroE (Q0K6Y5)
- Cupriavidus pinatubonensis (strain JMP 134 / LMG 1197) (Cupriavidus necator (strain JMP 134)): aroE (Q46XB7)
- Cupriavidus taiwanensis (strain DSM 17343 / BCRC 17206 / CCUG 44338 / CIP 107171 / LMG 19424 / R1) (Ralstonia taiwanensis (strain LMG 19424)): aroE (B3R6S4)
- Dechloromonas aromatica (strain RCB): aroE (Q478U6)
- Dehalococcoides mccartyi (strain ATCC BAA-2100 / JCM 16839 / KCTC 5957 / BAV1): aroE (A5FRZ5)
- Dehalococcoides mccartyi (strain ATCC BAA-2266 / KCTC 15142 / 195) (Dehalococcoides ethenogenes (strain 195)): aroE (Q3Z990)
- Dehalococcoides mccartyi (strain CBDB1): aroE (Q3ZZN3)
- Desulfitobacterium hafniense (strain Y51): aroE (Q24UV9)
- Desulforamulus reducens (strain ATCC BAA-1160 / DSM 100696 / MI-1) (Desulfotomaculum reducens): aroE (A4J3A0)
- Dictyoglomus thermophilum (strain ATCC 35947 / DSM 3960 / H-6-12): aroE (B5YE16)
- Dictyoglomus turgidum (strain DSM 6724 / Z-1310): aroE (B8E257)
- Dinoroseobacter shibae (strain DSM 16493 / NCIMB 14021 / DFL 12): aroE (A8LPB8)
- Ectopseudomonas mendocina (strain ymp) (Pseudomonas mendocina): aroE (A4XNB9)
- Edwardsiella ictaluri (strain 93-146): aroE (C5BF12)
- Enterobacter sp. (strain 638): aroE (A4WF90)
- Eremothecium gossypii (strain ATCC 10895 / CBS 109.51 / FGSC 9923 / NRRL Y-1056) (Yeast) (Ashbya gossypii): ARO1 (Q74ZZ1)
- Erwinia tasmaniensis (strain DSM 17950 / CFBP 7177 / CIP 109463 / NCPPB 4357 / Et1/99): aroE (B2VK88)
- Escherichia coli (strain 55989 / EAEC): aroE (B7LHX9)
- Escherichia coli (strain ATCC 8739 / DSM 1576 / NBRC 3972 / NCIMB 8545 / WDCM 00012 / Crooks): aroE (B1IQ18)
- Escherichia coli (strain K12 / DH10B): aroE (B1X6D4)
- Escherichia coli (strain K12 / MC4100 / BW2952): aroE (C4ZUD6)
- Escherichia coli (strain K12): aroE (P15770)
- Escherichia coli (strain SE11): aroE (B6I1Z5)
- Escherichia coli (strain SMS-3-5 / SECEC): aroE (B1LGN8)
- Escherichia coli (strain UTI89 / UPEC): aroE (Q1R651)
- Escherichia coli O127:H6 (strain E2348/69 / EPEC): aroE (B7UK05)
- Escherichia coli O139:H28 (strain E24377A / ETEC): aroE (A7ZSH0)
- Escherichia coli O157:H7: aroE (Q8X8F9)
- Escherichia coli O157:H7 (strain EC4115 / EHEC): aroE (B5YT01)
- Escherichia coli O17:K52:H18 (strain UMN026 / ExPEC): aroE (B7NDQ3)
- Escherichia coli O1:K1 / APEC: aroE (A1AGH3)
- Escherichia coli O45:K1 (strain S88 / ExPEC): aroE (B7MC45)
- Escherichia coli O6:H1 (strain CFT073 / ATCC 700928 / UPEC): aroE (Q8FD18)
- Escherichia coli O6:K15:H31 (strain 536 / UPEC): aroE (Q0TCI0)
- Escherichia coli O7:K1 (strain IAI39 / ExPEC): aroE (B7NLK0)
- Escherichia coli O8 (strain IAI1): aroE (B7M0Y7)
- Escherichia coli O81 (strain ED1a): aroE (B7N0S2)
- Escherichia coli O9:H4 (strain HS): aroE (A8A586)
- Exiguobacterium artemiae (strain DSM 17290 / CCUG 55495 / CIP 109462 / JCM 13490 / 255-15) (Exiguobacterium sibiricum): aroE (B1YKR3)
- Exiguobacterium sp. (strain ATCC BAA-1283 / AT1b): aroE (C4L3U2)
- Fusarium vanettenii (strain ATCC MYA-4622 / CBS 123669 / FGSC 9596 / NRRL 45880 / 77-13-4) (Fusarium solani subsp. pisi): NECHADRAFT_47780 (C7YZ74)
- Geobacillus kaustophilus (strain HTA426): aroE (Q5KWX7)
- Geobacillus sp. (strain WCH70): aroE (C5D4W2)
- Geobacter metallireducens (strain ATCC 53774 / DSM 7210 / GS-15): aroE (Q39VU8)
- Geobacter sp. (strain M21): aroE (C6E5S6)
- Geobacter sulfurreducens (strain ATCC 51573 / DSM 12127 / PCA): aroE (Q74D29)
- Glaesserella parasuis serovar 5 (strain SH0165) (Haemophilus parasuis): aroE (B8F634)
- Gloeothece citriformis (strain PCC 7424) (Cyanothece sp. (strain PCC 7424)): aroE (B7KFV3)
- Gluconobacter oxydans (strain 621H) (Gluconobacter suboxydans): aroE (Q5FPK1)
- Haemophilus ducreyi (strain 35000HP / ATCC 700724): aroE (Q7VNS2)
- Haemophilus influenzae (strain 86-028NP): aroE (Q4QMR1)
- Haemophilus influenzae (strain ATCC 51907 / DSM 11121 / KW20 / Rd): aroE (P43876), sdhL (P44774)
- Haemophilus influenzae (strain PittEE): aroE (A5UE78)
- Haemophilus influenzae (strain PittGG): aroE (A5UHE8)
- Hahella chejuensis (strain KCTC 2396): aroE (Q2SQW5)
- Halalkalibacterium halodurans (strain ATCC BAA-125 / DSM 18197 / FERM 7344 / JCM 9153 / C-125) (Bacillus halodurans): aroE (Q9KD93)
- Haloarcula marismortui (strain ATCC 43049 / DSM 3752 / JCM 8966 / VKM B-1809) (Halobacterium marismortui): aroE (Q5V450)
- Halobacterium salinarum (strain ATCC 29341 / DSM 671 / R1): aroE (B0R386)
- Halobacterium salinarum (strain ATCC 700922 / JCM 11081 / NRC-1) (Halobacterium halobium): aroE (Q9HS68)
- Haloquadratum walsbyi (strain DSM 16790 / HBSQ001): aroE (Q18KS0)
- Halorhodospira halophila (strain DSM 244 / SL1) (Ectothiorhodospira halophila (strain DSM 244 / SL1)): aroE (A1WVW8)
- Halorubrum lacusprofundi (strain ATCC 49239 / DSM 5036 / JCM 8891 / ACAM 34): aroE (B9LSZ3)
- Halothermothrix orenii (strain H 168 / OCM 544 / DSM 9562): aroE (B8D2C6)
- Helicobacter acinonychis (strain Sheeba): aroE (Q17Z34)
- Helicobacter hepaticus (strain ATCC 51449 / 3B1): aroE (Q7VGS3)
- Helicobacter pylori (Campylobacter pylori): aroE (Q56S04)
- Helicobacter pylori (strain ATCC 700392 / 26695) (Campylobacter pylori): aroE (P56119)
- Helicobacter pylori (strain DSM 105292 / G27): aroE (B5Z8P5)
- Helicobacter pylori (strain HPAG1): aroE (Q1CS13)
- Helicobacter pylori (strain J99 / ATCC 700824) (Campylobacter pylori J99): aroE (Q9ZJX8)
- Helicobacter pylori (strain P12): aroE (B6JN89)
- Herminiimonas arsenicoxydans: aroE (A4G8N3)
- Histophilus somni (strain 129Pt) (Haemophilus somnus): aroE (Q0I1B7)
- Histophilus somni (strain 2336) (Haemophilus somnus): aroE (B0UWV8)
- Histoplasma mississippiense (Darling's disease fungus): HCAG_06699 (A6R8Q8)
- Hydrogenovibrio crunogenus (strain DSM 25203 / XCL-2) (Thiomicrospira crunogena): aroE (Q31JC4)
- Hyphomonas neptunium (strain ATCC 15444): aroE (Q0C6A6)
- Idiomarina loihiensis (strain ATCC BAA-735 / DSM 15497 / L2-TR): aroE (Q5QXJ3)
- Ignicoccus hospitalis (strain KIN4/I / DSM 18386 / JCM 14125): aroE (A8A8Z7)
- Jannaschia sp. (strain CCS1): aroE (Q28VZ9)
- Janthinobacterium sp. (strain Marseille) (Minibacterium massiliensis): aroE (A6T2A5)
- Kluyveromyces lactis (strain ATCC 8585 / CBS 2359 / DSM 70799 / NBRC 1267 / NRRL Y-1140 / WM37) (Yeast) (Candida sphaerica): ARO1 (Q6CJC4)
- Komagataella phaffii (strain GS115 / ATCC 20864) (Yeast) (Pichia pastoris): ARO1 (C4R4R8)
- Laccaria bicolor (strain S238N-H82 / ATCC MYA-4686) (Bicoloured deceiver) (Laccaria laccata var. bicolor): LACBIDRAFT_233717 (B0D6H2)
- Lachancea thermotolerans (strain ATCC 56472 / CBS 6340 / NRRL Y-8284) (Yeast) (Kluyveromyces thermotolerans): ARO1 (C5DN02)
- Lactococcus lactis subsp. cremoris (strain MG1363): aroE (A2RMH6)
- Lactococcus lactis subsp. cremoris (strain SK11): aroE (Q02XB7)
- Lactococcus lactis subsp. lactis (strain IL1403) (Streptococcus lactis): aroE (Q9CES7)
- Laribacter hongkongensis (strain HLHK9): aroE (C1D8R7)
- Latilactobacillus sakei subsp. sakei (strain 23K) (Lactobacillus sakei subsp. sakei): aroE (Q38X88)
- Legionella pneumophila (strain Corby): aroE (A5IHY1)
- Legionella pneumophila (strain Lens): aroE (Q5WT02)
- Legionella pneumophila (strain Paris): aroE (Q5X189)
- Legionella pneumophila subsp. pneumophila (strain Philadelphia 1 / ATCC 33152 / DSM 7513): aroE (Q5ZRS2)
- Leptospira borgpetersenii serovar Hardjo-bovis (strain JB197): aroE (Q04QM3)
- Leptospira borgpetersenii serovar Hardjo-bovis (strain L550): aroE (Q054A8)
- Leptospira interrogans serogroup Icterohaemorrhagiae serovar Lai (strain 56601): aroE (Q8F8C0)
- Leptospira interrogans serogroup Icterohaemorrhagiae serovar copenhageni (strain Fiocruz L1-130): aroE (Q72N87)
- Leptothrix cholodnii (strain ATCC 51168 / LMG 8142 / SP-6) (Leptothrix discophora (strain SP-6)): aroE (B1Y4W6)
- Listeria innocua serovar 6a (strain ATCC BAA-680 / CLIP 11262): aroE (Q92EG7)
- Listeria monocytogenes serotype 4b (strain F2365): aroE (Q723F9)
- Listeria monocytogenes serovar 1/2a (strain ATCC BAA-679 / EGD-e): aroE (Q8Y9N5)
- Lodderomyces elongisporus (strain ATCC 11503 / CBS 2605 / JCM 1781 / NBRC 1676 / NRRL YB-4239) (Yeast) (Saccharomyces elongisporus): ARO1-1 (A5H2Q8), ARO1-2 (A5H2P4)
- Lysinibacillus sphaericus (strain C3-41): aroE (B1HUI4)
- Macrococcoides caseolyticum (strain JCSC5402) (Macrococcus caseolyticus): aroE (B9E6Y4)
- Magnetococcus marinus (strain ATCC BAA-1437 / JCM 17883 / MC-1): aroE (A0L3K8)
- Malassezia globosa (strain ATCC MYA-4612 / CBS 7966) (Dandruff-associated fungus): MGL_3989 (A8QCB2)
- Maricaulis maris (strain MCS10) (Caulobacter maris): aroE (Q0AKD6)
- Maridesulfovibrio salexigens (strain ATCC 14822 / DSM 2638 / NCIMB 8403 / VKM B-1763) (Desulfovibrio salexigens): aroE (C6BUS3)
- Marinobacter nauticus (strain ATCC 700491 / DSM 11845 / VT8) (Marinobacter aquaeolei): aroE (A1TWN6)
- Mesorhizobium japonicum (strain LMG 29417 / CECT 9101 / MAFF 303099) (Mesorhizobium loti (strain MAFF 303099)): aroE (Q98DY3)
- Methanobrevibacter smithii (strain ATCC 35061 / DSM 861 / OCM 144 / PS): aroE (A5UMF6)

This is EC 1.1.1.25, shikimate dehydrogenase (NADP(+)).
Other names: 5-dehydroshikimate reductase; 5-dehydroshikimic reductase; dehydroshikimic reductase; DHS reductase; shikimate 5-dehydrogenase; shikimate dehydrogenase; shikimate oxidoreductase
Class: Oxidoreductases (EC 1.-.-.-) > Acting on the CH-OH group of donors (EC 1.1.-.-) > With NAD(+) or NADP(+) as acceptor (EC 1.1.1.-)
Comments:
- NAD(+) cannot replace NADP(+).
- In higher organisms, this enzyme forms part of a multienzyme complex with EC 4.2.1.10. cf. EC 1.1.1.24, EC 1.1.1.282, and EC 1.1.5.8. (part 1 of 2)
